Relations of Homo sapiens ADH1A in Recon X, through Pathway Commons
Pathway Commons derived these pairs by rule from the database's reactions. Any PMIDs belong to those reactions, and may not test the pair.

ADH1A catalyses a step that follows the step catalysed by ACAA2 [PMID 7649996, 7775433, 7923814, 9469587, 9568246, 9819701 and 8 more]; ACADL [PMID 1047780, 8973539, 11135616]; ACADM [PMID 1047780, 2565344, 3035565, 8973539, 9819701, 11135616 and 2 more]; ACADS [PMID 2565344, 3035565, 20195903, 20490924]; ACADSB [PMID 1047780, 8973539, 11135616]; ACADVL [PMID 20195903, 20490924]; ACAT1 [PMID 676035]; ACOT2 [PMID 9153233, 10092594, 10578051, 10817395, 10944470, 11013297 and 4 more]; ACOT7 [PMID 9153233, 10092594, 10578051, 10817395, 10944470, 11013297 and 4 more]; ACOX1 [PMID 1047780, 8973539, 11135616]; ACSL1 [PMID 9784915, 10479480, 10675551, 11707336]; ACSL3 [PMID 9784915, 10479480, 10675551, 11707336]; ACSL4 [PMID 9784915, 10479480, 10675551, 11707336]; ACSL5 [PMID 9784915, 10479480, 10675551, 11707336]; ACSS1 [PMID 4326157, 11150295]; ADH1B [PMID 2296157, 4436331, 8460164, 9806434, 9823300, 11128434 and 4 more]; ADH1C [PMID 2296157, 4436331, 8460164, 9806434, 9823300, 11128434 and 4 more]; ADH4 [PMID 2296157, 4436331, 8460164, 9806434, 9823300, 11128434 and 4 more]; ADH5 [PMID 2296157, 4436331, 8460164, 9806434, 9823300, 11128434 and 4 more]; ADH6 [PMID 2296157, 4436331, 8460164, 9806434, 9823300, 11128434 and 4 more]; ADH7 [PMID 2296157, 4436331, 8460164, 9806434, 9823300, 11128434 and 4 more]; ADHFE1 [PMID 2296157, 4436331, 8460164, 9806434, 9823300, 11128434 and 4 more]; AKR1A1 [PMID 1537826, 2296157, 9823300, 12071861, 15987839]; AKR1B1 [PMID 1537826, 2296157, 9823300, 12071861, 15987839]; AKR7A2 [PMID 1537826, 2296157, 9823300, 12071861, 15987839].
ADH1A catalyses a step that follows the step catalysed by ALAS1 [PMID 2263504]; ALAS2 [PMID 2263504]; ALDH3B1 [PMID 3466164, 10424772, 12616643]; ALDH3B2 [PMID 3466164, 10424772, 12616643]; ALDH6A1 [PMID 1527093, 6418146, 10947204]; AOC1 [PMID 4436331, 8460164, 9131641, 9806434, 11128434, 11136547 and 3 more]; AOC2 [PMID 3466164, 8920635, 9653080, 15035803]; AOC3 [PMID 2296157, 3466164, 4436331, 8460164, 8920635, 9131641 and 13 more]; APRT [PMID 6014, 20958, 2296157, 4383524, 4391087, 7107625 and 7 more]; BCKDHB [PMID 2699399, 9665099]; CPT2; CRAT [PMID 3759988, 11257506]; CS [PMID 9933076, 16006620]; CYP2C18 [PMID 8110777, 9806434, 11128434, 11762128, 12592711, 15579107]; CYP2E1 [PMID 1537826, 2296157, 8853285, 9823300, 12071861, 15987839 and 1 more]; DLD [PMID 12372595, 16436377]; ECHS1 [PMID 8188708, 11580916, 20195903, 20490924]; ENPP1 [PMID 1121274, 1679347, 3194209, 6378901, 8241273]; ENTPD1 [PMID 31912, 237878, 4380255, 4436331, 7592562, 8460164 and 8 more]; ENTPD2 [PMID 31912, 237878, 4380255, 4436331, 8460164, 8981046 and 3 more]; ENTPD3 [PMID 31912, 237878, 4380255, 4436331, 7592562, 8460164 and 8 more]; ENTPD8 [PMID 31912, 237878, 4380255, 4436331, 7592562, 8460164 and 8 more]; EPX [PMID 4436331, 8460164, 9806434, 10464338, 11128434, 11762128 and 1 more]; ESD [PMID 4436331, 8460164]; GCAT [PMID 2263504, 10712613].
ADH1A catalyses a step that follows the step catalysed by GLO1 [PMID 7684374, 8449929]; GLYAT [PMID 657530, 3707752, 10079066, 10903396, 11406611]; GPX2 [PMID 4436331, 8460164, 15802613, 17015272, 17015273]; GPX4 [PMID 4436331, 8460164, 15802613, 17015272, 17015273]; GSR [PMID 4436331, 8460164, 10708558]; GSS [PMID 4436331, 8460164]; HADH [PMID 20195903, 20490924]; HADHB [PMID 7649996, 7775433, 7923814, 9469587, 9568246, 9819701 and 8 more]; HAGH [PMID 4436331, 8460164, 8550579, 15117945]; HMGCL [PMID 11129331]; HMGCS2 [PMID 7893153]; HPRT1 [PMID 6014, 20958, 2296157, 4383524, 4391087, 7107625 and 7 more]; MAOA [PMID 3466164, 8920635, 9653080, 15035803]; MAOB [PMID 3466164, 8920635, 9653080, 15035803]; MCAT [PMID 12882974]; MCCC1 [PMID 7059658]; MCCC2 [PMID 7059658]; MECR [PMID 4436331, 8460164, 9639574, 15845418, 16600197]; MLYCD [PMID 12123667, 12955715]; NAGS [PMID 7126172, 8898873, 12459178, 12594532]; NME1 [PMID 1968061, 3511062, 4436331, 8460164]; NME1-NME2 [PMID 1968061, 3511062, 4436331, 8460164]; NME2 [PMID 1968061, 3511062, 4436331, 8460164]; NME3 [PMID 1968061, 3511062, 4436331, 8460164]; NME4 [PMID 1968061, 3511062, 4436331, 8460164].
ADH1A catalyses a step that follows the step catalysed by NME5 [PMID 1968061, 3511062, 4436331, 8460164]; NME6 [PMID 1968061, 3511062, 4436331, 8460164]; NME7 [PMID 1968061, 3511062, 4436331, 8460164]; PANK1 [PMID 1121274, 1679347, 3194209, 6378901, 8241273]; PANK2 [PMID 1121274, 1679347, 3194209, 6378901, 8241273]; PANK3 [PMID 1121274, 1679347, 3194209, 6378901, 8241273]; PANK4 [PMID 1121274, 1679347, 3194209, 6378901, 8241273]; PDHA1 [PMID 12372595, 16436377]; PDHA2 [PMID 12372595, 16436377]; PDHB [PMID 12372595, 16436377]; PDHX [PMID 12372595, 16436377]; PECR [PMID 4436331, 8460164, 9639574, 15845418, 16600197]; PKLR [PMID 1968061, 3511062, 4436331, 8460164]; PKM [PMID 1968061, 3511062, 4436331, 8460164]; PTGR3 [PMID 2296157, 4436331, 8460164, 9806434, 9823300, 11128434 and 4 more]; SCD [PMID 8076640, 9620315]; SCD5 [PMID 8076640, 9620315]; SCP2 [PMID 10706581]; SDS [PMID 34392, 6151837, 7696329, 11322891, 12545200, 16951743]; SLC25A16 [PMID 14598172]; SLC7A9 [PMID 4436331, 8460164, 11076394, 11076396, 14579113]; SPR [PMID 1735445, 1988962, 2355017, 6361812, 7892212]; SUCLA2 [PMID 9765291, 13783048]; SUCLG1 [PMID 9765291, 13783048]; SUCLG2 [PMID 9765291, 13783048].
ADH1A catalyses a step that follows the step catalysed by TUBA8 [PMID 8188708, 11580916].
ADH1A catalyses a step that precedes the step catalysed by ACAA2 [PMID 7649996, 7775433, 7923814, 9469587, 9568246, 9819701 and 8 more]; ACACB [PMID 10677481]; ACADL [PMID 1047780, 8973539, 11135616]; ACADM [PMID 1047780, 2565344, 3035565, 8973539, 9819701, 11135616 and 2 more]; ACADS [PMID 2565344, 3035565, 20195903, 20490924]; ACADSB [PMID 1047780, 8973539, 11135616]; ACADVL [PMID 20195903, 20490924]; ACAT1 [PMID 676035]; ACOT2 [PMID 9153233, 10092594, 10578051, 10817395, 10944470, 11013297 and 4 more]; ACOT7 [PMID 9153233, 10092594, 10578051, 10817395, 10944470, 11013297 and 4 more]; ACOX1 [PMID 1047780, 8973539, 11135616]; ACSL1 [PMID 9784915, 10479480, 10675551, 11707336]; ACSL3 [PMID 9784915, 10479480, 10675551, 11707336]; ACSL4 [PMID 9784915, 10479480, 10675551, 11707336]; ACSL5 [PMID 9784915, 10479480, 10675551, 11707336]; ACSM1 [PMID 3297476, 11470804]; ACSS1 [PMID 4326157, 11150295]; ADH1B [PMID 2296157, 4436331, 8460164, 9806434, 9823300, 11128434 and 4 more]; ADH1C [PMID 2296157, 4436331, 8460164, 9806434, 9823300, 11128434 and 4 more]; ADH4 [PMID 2296157, 4436331, 8460164, 9806434, 9823300, 11128434 and 4 more]; ADH5 [PMID 2296157, 4436331, 8460164, 9806434, 9823300, 11128434 and 4 more]; ADH6 [PMID 2296157, 4436331, 8460164, 9806434, 9823300, 11128434 and 4 more]; ADH7 [PMID 2296157, 4436331, 8460164, 9806434, 9823300, 11128434 and 4 more]; ADHFE1 [PMID 2296157, 4436331, 8460164, 9806434, 9823300, 11128434 and 4 more]; AKR1A1 [PMID 1537826, 2296157, 9823300, 12071861, 15987839].
ADH1A catalyses a step that precedes the step catalysed by AKR1B1 [PMID 1537826, 2296157, 9823300, 12071861, 15987839]; AKR7A2 [PMID 1537826, 2296157, 9823300, 12071861, 15987839]; ALDH1A1 [PMID 9982, 224930, 270680, 427099, 1755855, 1889753 and 26 more]; ALDH1A2 [PMID 1889753, 2296157, 2935875, 3013304, 6487654, 8493914 and 13 more]; ALDH1A3 [PMID 1889753, 2296157, 2935875, 3013304, 3466164, 6487654 and 15 more]; ALDH3A1 [PMID 2296157, 3466164, 6487654, 9823300, 10424772, 11762128 and 4 more]; ALDH3A2 [PMID 2296157, 6487654, 9823300, 11762128, 12071861, 12592711 and 2 more]; ALDH3B1 [PMID 2296157, 3466164, 6487654, 9823300, 10424772, 11762128 and 4 more]; ALDH3B2 [PMID 2296157, 3466164, 6487654, 9823300, 10424772, 11762128 and 4 more]; ALDH6A1 [PMID 1527093, 6418146, 10947204]; ALDH7A1 [PMID 2296157, 6487654, 9823300, 11762128, 12071861, 12592711 and 2 more]; ALDH9A1 [PMID 2296157, 6487654, 9823300, 11762128, 12071861, 12592711 and 2 more]; APRT [PMID 6014, 20958, 2296157, 4383524, 4391087, 7107625 and 5 more]; BCKDHA [PMID 1429740, 2914958]; BCKDHB [PMID 1429740, 2699399, 2914958, 9665099]; CPT2 [PMID 1528846, 1988962, 11274214]; CRAT [PMID 3759988, 11257506]; CS [PMID 9933076, 16006620]; DBT [PMID 1429740, 2914958]; DLD [PMID 1429740, 1542694, 2914958, 12372595, 16436377]; DLST [PMID 1542694]; ECHS1 [PMID 20195903, 20490924]; ENPP1 [PMID 1121274, 1679347, 3194209, 6378901, 8241273]; ENTPD1 [PMID 31912, 237878, 4380255, 4436331, 7592562, 8460164 and 4 more]; ENTPD2 [PMID 31912, 237878, 4380255, 4436331, 8460164, 8981046 and 3 more].
ADH1A catalyses a step that precedes the step catalysed by ENTPD3 [PMID 31912, 237878, 4380255, 4436331, 7592562, 8460164 and 4 more]; ENTPD8 [PMID 31912, 237878, 4380255, 4436331, 7592562, 8460164 and 4 more]; ESD [PMID 4436331, 8460164]; GCAT [PMID 10712613]; GGT1 [PMID 4436331, 8460164, 15469854]; GLO1 [PMID 2296157, 4436331, 7684374, 8449929, 8460164, 15987839]; GLYAT [PMID 657530, 3707752, 10079066, 10903396, 11406611]; GMPS [PMID 4073493]; GPX2 [PMID 4436331, 8460164, 15802613, 17015272, 17015273]; GPX4 [PMID 4436331, 8460164, 15802613, 17015272, 17015273]; HADH [PMID 20195903, 20490924]; HADHB [PMID 7649996, 7775433, 7923814, 9469587, 9568246, 9819701 and 8 more]; HAGH [PMID 8550579, 15117945]; HMGCS2 [PMID 7893153]; HPRT1 [PMID 6014, 20958, 2296157, 4383524, 4391087, 7107625 and 5 more]; MCAT [PMID 12882974]; MCCC1 [PMID 7059658]; MCCC2 [PMID 7059658]; MECR [PMID 4436331, 8460164, 9639574, 15845418, 16600197]; NAGS [PMID 7126172, 8898873, 12459178, 12594532]; NME1 [PMID 1968061, 3511062, 4436331, 8460164]; NME1-NME2 [PMID 1968061, 3511062, 4436331, 8460164]; NME2 [PMID 1968061, 3511062, 4436331, 8460164]; NME3 [PMID 1968061, 3511062, 4436331, 8460164]; NME4 [PMID 1968061, 3511062, 4436331, 8460164].
ADH1A catalyses a step that precedes the step catalysed by NME5 [PMID 1968061, 3511062, 4436331, 8460164]; NME6 [PMID 1968061, 3511062, 4436331, 8460164]; NME7 [PMID 1968061, 3511062, 4436331, 8460164]; OGDH [PMID 1542694]; PANK1 [PMID 1121274, 1679347, 3194209, 6378901, 8241273]; PANK2 [PMID 1121274, 1679347, 3194209, 6378901, 8241273]; PANK3 [PMID 1121274, 1679347, 3194209, 6378901, 8241273]; PANK4 [PMID 1121274, 1679347, 3194209, 6378901, 8241273]; PDHA1 [PMID 12372595, 16436377]; PDHA2 [PMID 12372595, 16436377]; PDHB [PMID 12372595, 16436377]; PDHX [PMID 1542694, 12372595, 16436377]; PECR [PMID 4436331, 8460164, 9639574, 15845418, 16600197]; PKLR [PMID 1968061, 3511062, 4436331, 8460164]; PKM [PMID 1968061, 3511062, 4436331, 8460164]; PTGR3 [PMID 2296157, 4436331, 8460164, 9806434, 9823300, 11128434 and 4 more]; SCD [PMID 8076640, 9620315]; SCD5 [PMID 8076640, 9620315]; SCP2 [PMID 10706581]; SDS [PMID 34392, 6151837, 7696329, 11322891, 12545200, 16951743]; SLC25A16 [PMID 14598172]; SLC7A9 [PMID 4436331, 8460164, 11076394, 11076396, 14579113]; SPR [PMID 1735445, 1988962, 2355017, 6361812, 7892212]; SUCLA2 [PMID 9765291, 13783048]; SUCLG1 [PMID 9765291, 13783048].
ADH1A catalyses a step that precedes the step catalysed by SUCLG2 [PMID 9765291, 13783048].
ADH1A controls consumption of (R)-S-lactoylglutathionate(1-); (R)-lactaldehyde; (R)-propane-1,2-diol [PMID 2296157, 9823300, 12071861, 15987839]; (S)-lactaldehyde [PMID 2296157, 15987839]; (S)-propane-1,2-diol [PMID 2296157, 15987839]; 3,4-dihydroxymandelaldehyde [PMID 3466164]; 3,4-dihydroxyphenylethyleneglycol [PMID 3466164]; 3-oxooleoyl-CoA; S-formylglutathionate(1-) [PMID 4436331, 8460164]; acetyl-CoA(4-); coenzyme A(4-); ethanol [PMID 9982, 270680, 427099, 1755855, 1985938, 4504607 and 9 more]; formaldehyde [PMID 4436331, 8460164, 9806434, 11128434, 11762128, 12592711]; glutathionate(1-) [PMID 4436331, 8460164]; methanol [PMID 9806434, 11128434, 11762128, 12592711, 21167143]; methylglyoxal [PMID 2296157, 9823300, 12071861, 15987839]; palmitoleoyl-CoA(4-); sphinganine 1-phosphate(1-) [PMID 7575445].
ADH1A controls production of (R)-S-lactoylglutathionate(1-); (R)-lactaldehyde [PMID 2296157, 9823300, 12071861, 15987839]; (S)-lactaldehyde [PMID 2296157, 15987839]; 3,4-dihydroxymandelaldehyde [PMID 3466164]; 3,4-dihydroxyphenylethyleneglycol [PMID 3466164]; 3-oxooleoyl-CoA; S-formylglutathionate(1-) [PMID 4436331, 8460164]; acetaldehyde [PMID 9982, 270680, 427099, 1755855, 1985938, 4504607 and 7 more]; acetyl-CoA(4-); coenzyme A(4-); formaldehyde [PMID 4436331, 8460164, 9806434, 11128434, 11762128, 12592711]; glutathionate(1-) [PMID 4436331, 8460164]; methanol [PMID 9806434, 11128434, 11762128, 12592711]; methylglyoxal [PMID 2296157, 15987839]; palmitoleoyl-CoA(4-); sebacic acid; sphinganine(1+) [PMID 7575445]; volemitol [PMID 15060085].
ADH1A is in a complex with ADH1B; ADH1C; ALDH3A2.